trimethylenediamine
Homo sapiens, Comparative Toxicogenomics Database, MeSH C009475

Interactions in context:
- [Copper binds to Isatin binds to trimethylenediamine] which results in increased cleavage of CASP3 protein (PMID 17327230)
- [Copper binds to Isatin binds to trimethylenediamine] which results in increased cleavage of CASP9 protein (PMID 17327230)
- [Copper binds to Isatin binds to trimethylenediamine] which results in increased expression of CDKN1A protein (PMID 17327230)
- Tretinoin inhibits the reaction [[Copper binds to Isatin binds to trimethylenediamine] which results in increased expression of CDKN1A protein] (PMID 17327230)
- [Copper binds to Isatin binds to trimethylenediamine] which affects the localization of CYCS protein (PMID 17327230)
- Heparin inhibits the reaction [[trimethylenediamine binds to TEMPO] inhibits the reaction [MPO protein results in increased chemical synthesis of Hypochlorous Acid]] (PMID 34085520)
- [trimethylenediamine binds to TEMPO] inhibits the reaction [MPO protein results in increased chemical synthesis of Hypochlorous Acid] (PMID 34085520)
- [trimethylenediamine binds to TEMPO] inhibits the reaction [MPO protein results in increased degradation of Hydrogen Peroxide] (PMID 34085520)
- [trimethylenediamine binds to TEMPO] inhibits the reaction [MPO protein results in increased oxidation of Nitric Oxide] (PMID 34085520)
- SOD1 protein results in decreased susceptibility to [Copper binds to Isatin binds to trimethylenediamine] (PMID 17327230)
- [Copper binds to Isatin binds to trimethylenediamine] which results in increased expression of TP53 protein (PMID 17327230)
- Tretinoin inhibits the reaction [[Copper binds to Isatin binds to trimethylenediamine] which results in increased expression of TP53 protein] (PMID 17327230)

Effects on cell and tissue processes:
- [trimethylenediamine binds to TEMPO] inhibits the reaction [MPO protein results in increased reactive nitrogen species metabolic process], in Cell-Free System (PMID 34085520)
- [trimethylenediamine binds to TEMPO] inhibits the reaction [[MPO protein results in increased reactive nitrogen species metabolic process] which results in increased abundance of 3-nitrotyrosine], in Cell-Free System (PMID 34085520)
